Organism: Talaromyces pinophilus (Penicillium pinophilum)

Member: Multicopper oxidase MCE, gene MCE, UniProt A0A1S7IUL2, EC 1.-.-.-
  4 monapinone A + O2 => 2 dinapinone A + 2 H2O [RHEA:62812] PMID:29468784
  4 monapinone E + O2 => 2 dinapinone E + 2 H2O [RHEA:62816] PMID:29468784
  Function: Multicopper oxidase; part of the gene cluster that mediates the biosynthesis of dinapinones DPA1 (or (M)-DPA) and DPA2 (or (P)-DPA), biaryl dihydronaphthopyranones that act in concert as inhibitors of triacylglycerol accumulation in mammalian cells (PubMed:29468784). The first step in the pathway corresponds to the biosynthesis of dihydroxy-decanoyl-CoA by the fungal type I fatty acid synthase (formed by ORF4 and ORF5) (Probable). The cluster-specific polyketide synthase (ORF7) then accepts and extends dihydroxy-decanoyl-CoA with 6 malonyl-CoA moieties and cyclizes the molecule to produce a putative polyhydroxynaphthopyranone intermediate, which is further methylated by the cluster-specific methyltransferase (ORF1) at 7-OH to produce monapinone A (MPA) (Probable). MCE catalyzes the regioselective biaryl coupling of monapinone A (MPA) at the 8,8'-positions to afford dimeric atropisomers DPA1 and DPA2 in a ratio of approximately 1:2.5 (PubMed:29468784). Monapinone E (MPE) also appears to be a substrate for MCE and provides the atropisomers dinapinones DPE1 (or (M)-DPE) and DPE2 (or (P)-DPE) (PubMed:29468784).
  Evidence for the pathway: experimental (PMID:29468784)

Pathway: Secondary metabolite biosynthesis in Talaromyces pinophilus (Penicillium pinophilum).
